Organism: Methanococcus maripaludis (strain C7 / ATCC BAA-1331)

Sub-pathway: pimeloyl-CoA from pimelate
Step 1 of 1: 6-carboxyhexanoate--CoA ligase, gene bioW (MmarC7_0822), UniProt A6VHG3, EC 6.2.1.14
  heptanedioate + ATP + CoA = 6-carboxyhexanoyl-CoA + AMP + diphosphate [RHEA:14781]
  Cofactors: Mg(2+)
  Evidence for the pathway: by sequence model

Pathway: pimeloyl-CoA biosynthesis (metabolic intermediate metabolism) in Methanococcus maripaludis (strain C7 / ATCC BAA-1331).
